Automatic matches of the figure's words to Homo sapiens gene names (unchecked): COX17, ATOX1, CCS, SOD1, ATP7B
Automatic matches of the figure's words to Mus musculus gene names (unchecked): Cox17, Atox1, Ccs, Sod1, Atp7b

Caption: The major pathways of Cu distribution in human cells. The cartoon illustrates the main Cu distribution pathways in hepatocytes. The high affinity Cu transporter CTR1 at the basolateral membrane is responsible for at least 50% of Cu entering the cell. The low affinity transporters are unknown. Upon entry, Cu may bind transiently to glutathione and be retrieved from glutathione or directly from CTR1 by cytosolic Cu chaperones. Cytosolic Cu chaperone for SOD1 in a Cu-bound form facilitates Cu incorporation into SOD1 and the formation of an important disulfide bond. Atox1 binds Cu within the Cys-Gly-Gly-Cys metal binding site, which is sensitive to changes in redox environment. Increase in the GSH : GSSG ratio increases the reduction of Atox metal-binding site, enabling more Cu binding to Atox1 and thus increasing the delivery of Cu to the secretory pathway. In the TGN, Cu-transporting ATPase ATP7B transfers Cu to ceruloplasmin, which is then secreted across the basolateral membrane. Cu elevation triggers trafficking of ATP7B from the trans-Golgi network toward the apical membrane (ATP7A in other cells traffics to basolateral membrane in response to high Cu), thus facilitating export of excess Cu. Complex set of soluble and membrane-bound chaperones facilitates Cu transfer to mitochondria.
Paper: Copper trafficking to the secretory pathway. Svetlana Lutsenko. Metallomics. ;8(9):840-852. PMC5548098, F1
Pathway figure: The major pathways of Cu distribution in human cells
